4-benzoylbenzoic acid
Homo sapiens, Comparative Toxicogenomics Database, MeSH C058818

4-benzoylbenzoic acid analog results in decreased activity of protein:
- AKR1C1, AKR1C2, AKR1C3 (PMID 19010312)
